# PLXNB1 (plexin B1)

Organism: Homo sapiens
Source: PhosphoSitePlus regulatory sites

Modified sites with a known effect (2):
- Y1708 phosphorylation: DSVGEPLyMLFRGIK | domain Plexin_cytopl | function: molecular association, regulation | process: cell motility, altered | protein binding: GRB2 (induced); PLCG1 (induced); PLCG2 (induced) | PMID 19805522
- Y1732 phosphorylation: SVTGKAKyTLNDNRL | domain Plexin_cytopl | function: molecular association, regulation | process: cell motility, altered | protein binding: GRB2 (induced); PLCG1 (induced); PLCG2 (induced) | PMID 19805522

Protein type: Membrane protein, integral; Motility/polarity/chemotaxis; Receptor, misc.
UniProt: O43157
